Pathway: peptidoglycan biosynthesis
Organism: Methylobacterium radiotolerans (strain ATCC 27329 / DSM 1819 / JCM 2831 / NBRC 15690 / NCIMB 10815 / 0-1)

Class: Cell wall biogenesis

Member: D-alanine--D-alanine ligase, gene ddl (Mrad2831_2353), UniProt B1LXZ1, EC 6.3.2.4
  2 D-alanine + ATP = D-alanyl-D-alanine + ADP + phosphate + H(+) [RHEA:11224]
  Cofactors: Mg(2+), Mn(2+)
  Location: Cytoplasm
  Function: Cell wall formation.
  Evidence for the pathway: by sequence model
Member: Phospho-N-acetylmuramoyl-pentapeptide-transferase, gene mraY (Mrad2831_2360), UniProt B1LXZ8, EC 2.7.8.13
  UDP-N-acetyl-alpha-D-muramoyl-L-alanyl-gamma-D-glutamyl-meso-2,6-diaminopimeloyl-D-alanyl-D-alanine + di-trans,octa-cis-undecaprenyl phosphate = di-trans,octa-cis-undecaprenyl diphospho-N-acetyl-alpha-D-muramoyl-L-alanyl-D-glutamyl-meso-2,6-diaminopimeloyl-D-alanyl-D-alanine + UMP [RHEA:28386]
  Cofactors: Mg(2+)
  Location: Cell inner membrane; Multi-pass membrane protein
  Function: Catalyzes the initial step of the lipid cycle reactions in the biosynthesis of the cell wall peptidoglycan: transfers peptidoglycan precursor phospho-MurNAc-pentapeptide from UDP-MurNAc-pentapeptide onto the lipid carrier undecaprenyl phosphate, yielding undecaprenyl-pyrophosphoryl-MurNAc-pentapeptide, known as lipid I.
  Evidence for the pathway: by sequence model
Member: UDP-N-acetylglucosamine 1-carboxyvinyltransferase, gene murA (Mrad2831_3509), UniProt B1LUQ0, EC 2.5.1.7
  phosphoenolpyruvate + UDP-N-acetyl-alpha-D-glucosamine = UDP-N-acetyl-3-O-(1-carboxyvinyl)-alpha-D-glucosamine + phosphate [RHEA:18681]
  Location: Cytoplasm
  Function: Cell wall formation. Adds enolpyruvyl to UDP-N-acetylglucosamine.
  Evidence for the pathway: by sequence model
Member: UDP-N-acetylmuramate--L-alanine ligase, gene murC (Mrad2831_2355), UniProt B1LXZ3, EC 6.3.2.8
  UDP-N-acetyl-alpha-D-muramate + L-alanine + ATP = UDP-N-acetyl-alpha-D-muramoyl-L-alanine + ADP + phosphate + H(+) [RHEA:23372]
  Location: Cytoplasm
  Function: Cell wall formation.
  Evidence for the pathway: by sequence model
Member: UDP-N-acetylglucosamine--N-acetylmuramyl-(pentapeptide) pyrophosphoryl-undecaprenol N-acetylglucosamine transferase, gene murG (Mrad2831_2356), UniProt B1LXZ4, EC 2.4.1.227
  di-trans,octa-cis-undecaprenyl diphospho-N-acetyl-alpha-D-muramoyl-L-alanyl-D-glutamyl-meso-2,6-diaminopimeloyl-D-alanyl-D-alanine + UDP-N-acetyl-alpha-D-glucosamine = di-trans,octa-cis-undecaprenyl diphospho-[N-acetyl-alpha-D-glucosaminyl-(1->4)]-N-acetyl-alpha-D-muramoyl-L-alanyl-D-glutamyl-meso-2,6-diaminopimeloyl-D-alanyl-D-alanine + UDP + H(+) [RHEA:31227]
  Location: Cell inner membrane; Peripheral membrane protein; Cytoplasmic side
  Function: Cell wall formation. Catalyzes the transfer of a GlcNAc subunit on undecaprenyl-pyrophosphoryl-MurNAc-pentapeptide (lipid intermediate I) to form undecaprenyl-pyrophosphoryl-MurNAc-(pentapeptide)GlcNAc (lipid intermediate II).
  Evidence for the pathway: by sequence model
